Increase, Cell injury/death leads to Decrease of synaptogenesis
Key event relationship 355, AOP-Wiki
Upstream event: Increase, Cell injury/death
Downstream event: Decrease of synaptogenesis

Part of:
- Chronic binding of antagonist to N-methyl-D-aspartate receptors (NMDARs) during brain development induces impairment of learning and memory abilities (AOP 13)

Description:
Under physiological conditions, in the developing nervous system, apoptosis occurs during the process of synaptogenesis, where competition leads to the loss of excess neurons and to the connection of the appropriate neurons (Buss et al., 2006; Mennerick and Zorumski, 2000; Oppenheim, 1991). However, when a stressor increases the number of apoptotic cells this KE has a negative effect on synaptogenesis as the reduced number of neurons (besides the ones that have been already eliminated through the physiological process of apoptosis) provides limited dendritic fields for receiving synaptic inputs from incoming axons. At the same time the loss of neurons also means that there are less axons to establish synaptic contacts (Olney, 2014), leading to reduced synaptogenesis and neuronal networking.

Biological plausibility:
Recently, Dekkers et al. 2013 have reviewed how under physiological conditions components of the apoptotic machinery in developing brain regulate synapse formation and neuronal connectivity. For example, caspase activation is known to be required for axon pruning during development to generate neuronal network (reviewed in Dekkers et al., 2013). Experimental work carried out in Drosophila melanogaster and in mammalian neurons shows that components of apoptotic machinery are involved in axonal degeneration that can consequently interfere with synapse formation (reviewed in Dekkers et al., 2013). Furthermore, Bax mutant mice studies indicate that the lack of this pro-apoptotic protein BAX leads to disruption of intrinsically photosensitive retinal ganglion cells spacing and dendritic stratification that affects synapse localization and function (Chen et al., 2013).

Empirical evidence:
Include consideration of temporal concordance here
Synaptogenesis and refinement of the cortical network precedes the programmed cells death of neurons during development (Innocenti and Price, 2005).
Pb2+: Elevated blood Pb2+ concentrations that have been evident in new-born rats prenatally exposed to 30 or 200 mg/l Pb2+ caused postnatally delay in synaptogenesis (McCauley et al., 1982). In this study, Pb2+ treatment depresses synaptic counts in pups of PND 11 to 15 but not in older pups (McCauley et al., 1982). In rat hippocampal primary cultures, Pb2+ treatment has no effect on PSD95 puncta density nor has any effect on Synapsin Ia/b total gray value, puncta density, and integrated intensity but only reduces the phosphorylation of Synapsin Ia/b (Stansfield et al., 2012). Pb2+ exposure also represses the expression of presynaptic vesicular proteins implicated in neurotransmitter release, such as synaptobrevin (VAMP1) and synaptophysin (SYN) (Neal et al., 2010). In mouse ESCs cultured in 3D aggregates, the treatment with 0.1 µM Pb2+ causes around 25% of cell loss that is not attributed to apoptosis as no change in caspase 3 levels has been detected (Sánchez-Martín et al., 2013). In the same study but in an in vivo model, Pb2+ causes downregulation of Syn1 gene expression in the hippocampus of male offspring (PND 60) derived from female mice exposed to 0 or 3 ppm of lead acetate in drinking water from 8 weeks prior to mating, through gestation and until PND 10 (Sánchez-Martín et al., 2013).

Uncertainties and inconsistencies:
In adult nervous system, the role of apoptotic machinery in axon pruning and synapse elimination, which are necessary to refine mature neuronal network has been extensively studied (reviewed in Hyman and Yuan, 2012), whereas in developing nervous system the regulatory importance of apoptotic machinery in synapse formation and function is less clear (reviewed in Dekkers et al., 2013).

Quantitative understanding:
Is it known how much change in the first event is needed to impact the second?
Are there known modulators of the response-response relationships?
Are there models or extrapolation approaches that help describe those relationships?
No enough data is available to address the questions above.

Taxonomic applicability:
Experiments have been conducted both in Drosophila melanogaster and in mammals in order to elucidate the relationship between components of apoptotic machinery and synaptogenesis (reviewed in Dekkers et al., 2013).

References:
Buss RR, Sun W, Oppenheim RW. (2006) Adaptive roles of programmed cell death during nervous system development. Annu Rev Neurosci. 29: 1-35.
Chen SK, Chew KS, McNeill DS, Keeley PW, Ecker JL, Mao BQ, Pahlberg J, Kim B, Lee SC, Fox MA, Guido W, Wong KY, Sampath AP, Reese BE, Kuruvilla R, Hattar S. (2013) Apoptosis regulates ipRGC spacing necessary for rods and cones to drive circadian photoentrainment. Neuron 77: 503-515.
Dekkers MPJ, Nikoletopoulou V, Barde Y-A. (2013) Death of developing neurons: New insights and implications for connectivity. J Cell Biol. 203: 385-393.
Hyman BT, Yuan J. (2012) Apoptotic and non-apoptotic roles of caspases in neuronal physiology and pathophysiology. Nat Rev Neurosci 13: 395-406.
Innocenti, GM, Price DJ. (2005) Exuberance in the development of cortical networks. Nat Rev Neurosci. 6: 955-965.
McCauley PT, Bull RJ, Tonti AP, Lukenhoff SD, Meister MV, Doerger JU, Stober JA. (1982) The effect of prenatal and postnatal lead exposure on neonatal synaptogenesis in rat cerebral cortex. J Toxicol Environ Health 10: 639-651.
Mennerick S, Zorumski CF. (2000) Neural activity and survival in the developing nervous system. Mol Neurobiol. 22: 41-54.
Neal AP, Stansfield KH, Worley PF, Thompson RE, Guilarte TR. (2010) Lead exposure during synaptogenesis alters vesicular proteins and impairs vesicular release: Potential role of NMDA receptor-dependent BDNF signaling. Toxicol Sci. 116: 249-263.
Olney JW. (2014) Focus on apoptosis to decipher how alcohol and many other drugs disrupt brain development front. Pediatr. 2: 81.
Oppenheim RW. (1991). Cell death during development of the nervous system. Annu Rev Neurosci. 14: 453-501.
Sánchez-Martín FJ, Fan Y, Lindquist DM, Xia Y, Puga A. (2013) Lead Induces Similar Gene Expression Changes in Brains of Gestationally Exposed Adult Mice and in Neurons Differentiated from Mouse Embryonic Stem Cells. PLoS One 8: e80558.
Stansfield KH, Pilsner JR, Lu Q, Wright RO, Guilarte TR. (2012) Dysregulation of BDNF-TrkB signaling in developing hippocampal neurons by Pb(2+): implications for an environmental basis of neurodevelopmental disorders. Toxicol Sci. 127: 277-295.